# LmrA - Bacillales

Organism: Bacillales
Source: RegPrecise 3
Regulator type: Transcription factor
Regulation mode: repressor
Genomes: Bacillus subtilis subsp. subtilis str. 168 (5 genes); Bacillus amyloliquefaciens FZB42 (2 genes)
Most common sites: AATAGACCAGTCACTA, TATAGAACGGTCTAGA, TATAGACTGGTCTAAA, TATATAAGTCGCTCTA

Regulated gene orthologs, most conserved first:
- lmrA (Transcriptional repressor of multidrug resistance regulon, TetR family): 2 of 2 genomes (BSU02680, RBAM_002990)
- lmrB (Lincomycin resistant protein): 2 of 2 genomes (BSU02670, RBAM_002980)
- yxaG (Quercetin 2,3-dioxygenase): 1 of 2 genomes (BSU39980)
- qodI (Putative transporter): 1 of 2 genomes (BSU39970)
- qdoR (Transcriptional regulator of multidrug resistance regulon, TetR family): 1 of 2 genomes (BSU39990)

Biological process: Multidrug resistance
Effector: Quercetin; Fisetin; Catechin
Regulator family: TetR
